One subsystem of Curated model of A. baumannii ATCC 19606 (BioModels MODEL2406250008), a genome-scale metabolic model of Acinetobacter baumannii ATCC 19606 = CIP 70.34 = JCM 6841: 2 reactions and 2 genes.

- UDP-N-acetyl-alpha-D-glucosamine + Phosphoenolpyruvate → UDP-N-acetyl-3-(1-carboxyvinyl)-D-glucosamine + Orthophosphate in the cytoplasm. Phosphoenolpyruvate:UDP-N-acetyl-D-glucosamine 1-carboxyvinyl-transferase (EC 2.5.1.7), encoded by PROKKA_00513.
- UDP-N-acetyl-3-(1-carboxyvinyl)-D-glucosamine + NADPH + H+ → UDP-N-acetylmuramate + NADP+ in the cytoplasm. UDP-N-acetylmuramate:NADP+ oxidoreductase (EC 1.3.1.98), encoded by PROKKA_02600.

Subsystem: Amino sugar and nucleotide sugar metabolism; rn00550 Peptidoglycan biosynthesis; rn01100 Metabolic pathways